Thyroid enlargement in patients with homozygous INSR mutation
Thyroid Abnormalities in Patients With Extreme Insulin Resistance Syndromes. Yevgeniya S Kushchayeva, et al. J Clin Endocrinol Metab. 2019 Jun;104(6):2216-2228. PMC6482021, F2

Proposed mechanism of thyroid enlargement in patients with homozygous INSR mutation. Solid blue arrows indicate intact signaling pathways. Dashed black arrows indicate inhibited signaling pathways. Red Xs indicate blocked receptors and downstream signaling. In patients with homozygous INSR mutation the proliferative effect on thyroid tissue might be mediated via the direct stimulation of IGF-1R by a high concentration of circulating insulin and/or hyperinsulinemia-mediated upregulation of hybrid receptors (+). A low level of IGF-1 can upregulate the number of IGFR1 receptors (++) and/or increase IGF-1R activity, resulting in increased insulin binding to IGF-1Rs with further stimulation of the MAPK pathway. MAPK-mediated proliferative signaling will lead to thyroid enlargement.

Candidate Homo sapiens genes, from OCR of the figure and alias matching: INSR, PDK1, IGF1
